shinorine (cpd32003) in ModelSEED biochemistry

formula C13H18N2O8, charge -2, mass 330.294; SMILES COC1=C(NCC(=O)[O-])C[C@@](O)(CO)C/C1=N\[C@@H](CO)C(=O)[O-]; InChIKey WXEQFJUHQIGKNG-MZNRBSSJSA-L

MetaCyc CPD-18778

Formed in:
- (L-Seryl)adenylate + mycosporine glycine => AMP + 3 H+ + shinorine (rxn42078)
- ATP + L-Serine + mycosporine glycine => PPi + AMP + 2 H+ + shinorine (rxn48262)